Target: SNCG
Organism: Homo sapiens
Identifier: O76070
Protein name: Gamma-synuclein

Regulation collected from pathway and interaction resources:
1. BUB1B (Mitotic checkpoint serine/threonine-protein kinase BUB1 beta) acts on SNCG [HPRD, Lit-BM-17, PhosphoPoint, SPIKE; PMID 14576821, 16189514]
2. GRK5 (G protein-coupled receptor kinase 5) acts on SNCG [HPRD, HPRD-phos, PhosphoPoint, PhosphoSite, iPTMnet, phosphoELM; PMID 10852916, 18669648]
3. GRK2 (G protein-coupled receptor kinase 2) inhibits SNCG [SIGNOR; PMID 10852916]
4. MAPK1 (Mitogen-activated protein kinase 1) acts on SNCG [HPRD, InnateDB, PhosphoPoint; PMID 12121974]
5. MAPK3 (Mitogen-activated protein kinase 3) acts on SNCG [HPRD, InnateDB, PhosphoPoint; PMID 12121974]
6. MAPK8 (Mitogen-activated protein kinase 8) acts on SNCG [HPRD, InnateDB, PhosphoPoint; PMID 12121974]
7. FOSB+JUN complex induces transcription of SNCG [ExTRI, NTNU.Curated; PMID 10412766, 11526506, 12072430, 16989287]
8. FOSB+JUNB complex induces transcription of SNCG [ExTRI, NTNU.Curated; PMID 10412766, 11526506, 12072430, 16989287]
9. FOSB+JUND complex induces transcription of SNCG [ExTRI, NTNU.Curated; PMID 10412766, 11526506, 12072430, 16989287]
10. FOSL1+JUN complex induces transcription of SNCG [ExTRI, NTNU.Curated; PMID 10412766, 11526506, 12072430, 16989287]
11. FOSL1+JUNB complex induces transcription of SNCG [ExTRI, NTNU.Curated; PMID 10412766, 11526506, 12072430, 16989287]
12. FOSL1+JUND complex induces transcription of SNCG [ExTRI, NTNU.Curated; PMID 10412766, 11526506, 12072430, 16989287]
13. FOSL2+JUN complex induces transcription of SNCG [ExTRI, NTNU.Curated; PMID 10412766, 11526506, 12072430, 16989287]
14. FOSL2+JUNB complex induces transcription of SNCG [ExTRI, NTNU.Curated; PMID 10412766, 11526506, 12072430, 16989287]
15. FOSL2+JUND complex induces transcription of SNCG [ExTRI, NTNU.Curated; PMID 10412766, 11526506, 12072430, 16989287]
16. FOS+JUN complex induces transcription of SNCG [ExTRI, NTNU.Curated; PMID 10412766, 11526506, 12072430, 16989287]
17. FOS+JUNB complex induces transcription of SNCG [ExTRI, NTNU.Curated; PMID 10412766, 11526506, 12072430, 16989287]
18. FOS+JUND complex induces transcription of SNCG [ExTRI, NTNU.Curated; PMID 10412766, 11526506, 12072430, 16989287]
19. JUN complex induces transcription of SNCG [ExTRI, NTNU.Curated; PMID 10412766, 11526506, 12072430, 16989287]
20. JUN (Transcription factor Jun) induces transcription of SNCG [ExTRI, NTNU.Curated; PMID 10412766, 11526506, 12072430, 16989287]
21. JUNB complex induces transcription of SNCG [ExTRI, NTNU.Curated; PMID 10412766, 11526506, 12072430, 16989287]
22. JUNB+JUND complex induces transcription of SNCG [ExTRI, NTNU.Curated; PMID 10412766, 11526506, 12072430, 16989287]
23. JUND complex induces transcription of SNCG [ExTRI, NTNU.Curated; PMID 10412766, 11526506, 12072430, 16989287]
24. JUN+JUNB complex induces transcription of SNCG [ExTRI, NTNU.Curated; PMID 10412766, 11526506, 12072430, 16989287]
25. JUN+JUND complex induces transcription of SNCG [ExTRI, NTNU.Curated; PMID 10412766, 11526506, 12072430, 16989287]
26. ATF4 (Cyclic AMP-dependent transcription factor ATF-4) induces transcription of SNCG [Pavlidis2021; PMID 19009586]
27. TBX5 (T-box transcription factor TBX5) represses transcription of SNCG [SIGNOR; PMID 20802524]
28. hsa-miR-103a-3p targets the mRNA of SNCG [miRTarBase; PMID 24040069]
29. hsa-miR-107 targets the mRNA of SNCG [miRTarBase; PMID 24040069]
30. hsa-miR-15a-3p targets the mRNA of SNCG [ncRDeathDB; PMID 25169552]
31. hsa-miR-15a-5p targets the mRNA of SNCG [ncRDeathDB; PMID 25169552]
32. hsa-miR-4437 targets the mRNA of SNCG [miRTarBase; PMID 24040069]
33. hsa-miR-4674 targets the mRNA of SNCG [miRTarBase; PMID 24040069]
34. hsa-miR-4722-5p targets the mRNA of SNCG [miRTarBase; PMID 24040069]
35. Phosphorylation at Ser124 by GRK5 [HPRD, KEA, PhosphoSite, phosphoELM; PMID 10852916, 18669648]; GRK2 [SIGNOR; PMID 10852916]

Intercellular roles and location: intracellular